Target: ARMC8
Organism: Homo sapiens
Identifier: Q8IUR7
Protein name: Armadillo repeat-containing protein 8

Regulation collected from pathway and interaction resources:
AR (Androgen receptor) regulates transcription of ARMC8 [HTRIdb; PMID 20610535]
Transcription factors without a cited paper, each regulates transcription of ARMC8: E2F1 [PAZAR, RegNetwork, TRED, DoRothEA confidence A]
Binding partners, no direction known: CTNNA1 [HINT, Lit-BM-17; PMID 18215130, 30482882]; GID8 [HINT, HuRI, IntAct; PMID 33905682, 33961781, 36621627, 32296183]

Intercellular roles and location: ecm, intracellular